OR7E5P (Homo sapiens): relations recorded in Comparative Toxicogenomics Database

OR7E5P is affected by all-trans-retinoic acid [PMID 23724009]; sodium arsenite [PMID 25879800].